Pathway: peptidoglycan biosynthesis
Organism: Caldanaerobacter subterraneus subsp. tengcongensis (strain DSM 15242 / JCM 11007 / NBRC 100824 / MB4) (Thermoanaerobacter tengcongensis)

Class: Cell wall biogenesis

Member: D-alanine--D-alanine ligase, gene ddl (TTE2545), UniProt Q8R778, EC 6.3.2.4
  2 D-alanine + ATP = D-alanyl-D-alanine + ADP + phosphate + H(+) [RHEA:11224]
  Cofactors: Mg(2+), Mn(2+)
  Location: Cytoplasm
  Evidence for the pathway: by sequence model
Member: Phospho-N-acetylmuramoyl-pentapeptide-transferase, gene mraY (TTE1648), UniProt Q8R9G3, EC 2.7.8.13
  UDP-N-acetyl-alpha-D-muramoyl-L-alanyl-gamma-D-glutamyl-meso-2,6-diaminopimeloyl-D-alanyl-D-alanine + di-trans,octa-cis-undecaprenyl phosphate = di-trans,octa-cis-undecaprenyl diphospho-N-acetyl-alpha-D-muramoyl-L-alanyl-D-glutamyl-meso-2,6-diaminopimeloyl-D-alanyl-D-alanine + UMP [RHEA:28386]
  Cofactors: Mg(2+)
  Location: Cell membrane; Multi-pass membrane protein
  Evidence for the pathway: by sequence model
Member: UDP-N-acetylglucosamine 1-carboxyvinyltransferase 1, gene murA1 (TTE0158), UniProt Q8RD88, EC 2.5.1.7
  phosphoenolpyruvate + UDP-N-acetyl-alpha-D-glucosamine = UDP-N-acetyl-3-O-(1-carboxyvinyl)-alpha-D-glucosamine + phosphate [RHEA:18681]
  Location: Cytoplasm
  Evidence for the pathway: by sequence model
Member: UDP-N-acetylglucosamine 1-carboxyvinyltransferase 2, gene murA2 (TTE1644), UniProt Q8R9G7, EC 2.5.1.7
  phosphoenolpyruvate + UDP-N-acetyl-alpha-D-glucosamine = UDP-N-acetyl-3-O-(1-carboxyvinyl)-alpha-D-glucosamine + phosphate [RHEA:18681]
  Location: Cytoplasm
  Function: Cell wall formation. Adds enolpyruvyl to UDP-N-acetylglucosamine.
  Evidence for the pathway: by sequence model
Member: UDP-N-acetylglucosamine 1-carboxyvinyltransferase 3, gene murA3 (TTE2684), UniProt Q8R6V0, EC 2.5.1.7
  phosphoenolpyruvate + UDP-N-acetyl-alpha-D-glucosamine = UDP-N-acetyl-3-O-(1-carboxyvinyl)-alpha-D-glucosamine + phosphate [RHEA:18681]
  Location: Cytoplasm
  Evidence for the pathway: by sequence model
Member: UDP-N-acetylenolpyruvoylglucosamine reductase, gene murB (TTE1836), UniProt Q8R8Z6, EC 1.3.1.98
  UDP-N-acetyl-alpha-D-muramate + NADP(+) = UDP-N-acetyl-3-O-(1-carboxyvinyl)-alpha-D-glucosamine + NADPH + H(+) [RHEA:12248]
  Cofactors: FAD
  Location: Cytoplasm
  Evidence for the pathway: by sequence model
Member: UDP-N-acetylmuramate--L-alanine ligase, gene murC (TTE2575), UniProt Q8R749, EC 6.3.2.8
  UDP-N-acetyl-alpha-D-muramate + L-alanine + ATP = UDP-N-acetyl-alpha-D-muramoyl-L-alanine + ADP + phosphate + H(+) [RHEA:23372]
  Location: Cytoplasm
  Function: Cell wall formation.
  Evidence for the pathway: by sequence model
Member: UDP-N-acetylmuramoylalanine--D-glutamate ligase, gene murD (TTE1647), UniProt Q8R9G4, EC 6.3.2.9
  UDP-N-acetyl-alpha-D-muramoyl-L-alanine + D-glutamate + ATP = UDP-N-acetyl-alpha-D-muramoyl-L-alanyl-D-glutamate + ADP + phosphate + H(+) [RHEA:16429]
  Location: Cytoplasm
  Evidence for the pathway: by sequence model
Member: UDP-N-acetylmuramoyl-L-alanyl-D-glutamate--2,6-diaminopimelate ligase, gene murE (TTE1649), UniProt Q8R9G2, EC 6.3.2.13
  UDP-N-acetyl-alpha-D-muramoyl-L-alanyl-D-glutamate + meso-2,6-diaminopimelate + ATP = UDP-N-acetyl-alpha-D-muramoyl-L-alanyl-gamma-D-glutamyl-meso-2,6-diaminopimelate + ADP + phosphate + H(+) [RHEA:23676]
  Cofactors: Mg(2+)
  Location: Cytoplasm
  Function: Catalyzes the addition of meso-diaminopimelic acid to the nucleotide precursor UDP-N-acetylmuramoyl-L-alanyl-D-glutamate (UMAG) in the biosynthesis of bacterial cell-wall peptidoglycan.
  Evidence for the pathway: by sequence model
Member: UDP-N-acetylglucosamine--N-acetylmuramyl-(pentapeptide) pyrophosphoryl-undecaprenol N-acetylglucosamine transferase, gene murG (TTE1645), UniProt Q8R9G6, EC 2.4.1.227
  di-trans,octa-cis-undecaprenyl diphospho-N-acetyl-alpha-D-muramoyl-L-alanyl-D-glutamyl-meso-2,6-diaminopimeloyl-D-alanyl-D-alanine + UDP-N-acetyl-alpha-D-glucosamine = di-trans,octa-cis-undecaprenyl diphospho-[N-acetyl-alpha-D-glucosaminyl-(1->4)]-N-acetyl-alpha-D-muramoyl-L-alanyl-D-glutamyl-meso-2,6-diaminopimeloyl-D-alanyl-D-alanine + UDP + H(+) [RHEA:31227]
  Location: Cell membrane; Peripheral membrane protein; Cytoplasmic side
  Evidence for the pathway: by sequence model
Member: Glutamate racemase 1, gene murI1 (TTE0209), UniProt Q8RD38, EC 5.1.1.3
  L-glutamate = D-glutamate [RHEA:12813]
  Function: Provides the (R)-glutamate required for cell wall biosynthesis.
  Evidence for the pathway: by sequence model
Member: Glutamate racemase 2, gene murI2 (TTE0595), UniProt Q8RC52, EC 5.1.1.3
  L-glutamate = D-glutamate [RHEA:12813]
  Evidence for the pathway: by sequence model
Member: Glutamate racemase 3, gene murI3 (TTE1225), UniProt Q8RAJ0, EC 5.1.1.3
  L-glutamate = D-glutamate [RHEA:12813]
  Function: Provides the (R)-glutamate required for cell wall biosynthesis.
  Evidence for the pathway: by sequence model
